Vinyl Compounds
Macaca fascicularis, Comparative Toxicogenomics Database, MeSH D014753

Vinyl Compounds analog results in decreased activity of protein:
- CYP17A1 (PMID 11836100)
